PSMC2 (proteasome (prosome, macropain) 26S subunit, ATPase, 2)
Signalling relations curated in SPIKE. Organism: Homo sapiens.

- Member of: 26S proteosome (complex)
- Interacts with: TRAF6 (Y2H) [PMID 14743216, 17145710]; TBP (IP) [PMID 16713569]; POLR2M (IP) [PMID 16169070]; NDRG1 (Y2H) [PMID 17145710]; SKIL (Y2H) [PMID 15231748]; MPG (Y2H) [PMID 17145710]; PSMD6 (Y2H) [PMID 17145710, 17353931]; CSH1 (Y2H) [PMID 17145710]; PAAF1 (Y2H) [PMID 17145710, 17353931]; IKBKE (Y2H) [PMID 17145710]; RAD23B [PMID 16712842]; RAD23A [PMID 16712842]; PSMD10 (Y2H) [PMID 17145710, 17353931]; PSMD13 (IP) [PMID 17353931]; PSMD5 (IP) [PMID 16189514]; PSMD2 (IP) [PMID 16189514]; PSMD4 (IP) [PMID 16990800]; PSMC4 (IP) [PMID 16189514, 17353931]; PSMC5 (IP) [PMID 16763564]; PSMC1 (IP) [PMID 16189514]; GTF2F1 (IP) [PMID 16189514]; GCOM1 (Y2H) [PMID 16169070]; TBCB (IP) [PMID 16713569]